Organism: Homo sapiens
Source: HPMR, functional category of intercellular communication
Parent category: receptor

Members (7):
- GPR101, GPR146, GPR148, GPR152, GPR21, GPR61, LPAR6

Category: 7tm a orphan 7tm a